MNXR194448: 3-amino-5-[(4-hydroxyphenyl)methyl]-4,4-dimethylpyrrolidin-2-one:oxygen oxidoreductase

Reaction: pre-mycofactocin + NH4(+) + H2O2 = 3-amino-5-[(4-hydroxyphenyl)methyl]-4,4-dimethyl-2-pyrrolidin-2-one + O2 + H2O
Mass and charge balanced.
EC numbers: 1.4.3.26 (pre-mycofactocin synthase)

The same reaction in each source database:
- KEGG R12684 (3-amino-5-[(4-hydroxyphenyl)methyl]-4,4-dimethylpyrrolidin-2-one:oxygen oxidoreductase): 3-Amino-5-[(4-hydroxyphenyl)methyl]-4,4-dimethylpyrrolidin-2-one + Oxygen + H2O <=> 5-[(4-Hydroxyphenyl)methyl]-4,4-dimethylpyrrolidine-2,3-dione + Ammonia + Hydrogen peroxide
- MetaCyc RXN-21244: 3-amino-5-[(4-hydroxyphenyl)methyl]-4,4-dimethyl-2-pyrrolidin-2-one + dioxygen + H2O => PMFT + hydrogen peroxide + ammonium
- Rhea 65508: 3-amino-5-[(4-hydroxyphenyl)methyl]-4,4-dimethyl-2-pyrrolidin-2-one + O2 + H2O = pre-mycofactocin + H2O2 + NH4(+)
